Organism: Bos taurus

Pathways
Cardiolipin Biosynthesis CL(18:1(9Z)/18:1(9Z)/22:5(4Z,7Z,10Z,13Z,16Z)/22:5(4Z,7Z,10Z,13Z,16Z)) (SMP0079272); Cardiolipin Biosynthesis CL(18:1(9Z)/18:1(9Z)/22:5(4Z,7Z,10Z,13Z,16Z)/22:5(7Z,10Z,13Z,16Z,19Z)) (SMP0079273); Cardiolipin Biosynthesis CL(18:1(9Z)/18:1(9Z)/22:5(4Z,7Z,10Z,13Z,16Z)/22:6(4Z,7Z,10Z,13Z,16Z,19Z)) (SMP0079274); Cardiolipin Biosynthesis CL(18:1(9Z)/18:1(9Z)/22:5(7Z,10Z,13Z,16Z,19Z)/16:0) (SMP0079275); Cardiolipin Biosynthesis CL(18:1(9Z)/18:1(9Z)/22:5(7Z,10Z,13Z,16Z,19Z)/16:1(9Z)) (SMP0079276); Cardiolipin Biosynthesis CL(18:1(9Z)/18:1(9Z)/22:5(7Z,10Z,13Z,16Z,19Z)/18:0) (SMP0079277); Cardiolipin Biosynthesis CL(18:1(9Z)/18:1(9Z)/22:5(7Z,10Z,13Z,16Z,19Z)/18:1(11Z)) (SMP0079278); Cardiolipin Biosynthesis CL(18:1(9Z)/18:1(9Z)/22:5(7Z,10Z,13Z,16Z,19Z)/18:1(9Z)) (SMP0079279); Cardiolipin Biosynthesis CL(18:1(9Z)/18:1(9Z)/22:5(7Z,10Z,13Z,16Z,19Z)/18:2(9Z,12Z)) (SMP0079280); Cardiolipin Biosynthesis CL(18:1(9Z)/18:1(9Z)/22:5(7Z,10Z,13Z,16Z,19Z)/20:4(5Z,8Z,11Z,14Z)) (SMP0079281); Cardiolipin Biosynthesis CL(18:1(9Z)/18:1(9Z)/22:5(7Z,10Z,13Z,16Z,19Z)/22:5(4Z,7Z,10Z,13Z,16Z)) (SMP0079282); Cardiolipin Biosynthesis CL(18:1(9Z)/18:1(9Z)/22:5(7Z,10Z,13Z,16Z,19Z)/22:5(7Z,10Z,13Z,16Z,19Z)) (SMP0079283); Cardiolipin Biosynthesis CL(18:1(9Z)/18:1(9Z)/22:5(7Z,10Z,13Z,16Z,19Z)/22:6(4Z,7Z,10Z,13Z,16Z,19Z)) (SMP0079284); Cardiolipin Biosynthesis CL(18:1(9Z)/18:1(9Z)/22:6(4Z,7Z,10Z,13Z,16Z,19Z)/16:0) (SMP0079285); Cardiolipin Biosynthesis CL(18:1(9Z)/18:1(9Z)/22:6(4Z,7Z,10Z,13Z,16Z,19Z)/16:1(9Z)) (SMP0079286); Cardiolipin Biosynthesis CL(18:1(9Z)/18:1(9Z)/22:6(4Z,7Z,10Z,13Z,16Z,19Z)/18:0) (SMP0079287); Cardiolipin Biosynthesis CL(18:1(9Z)/18:1(9Z)/22:6(4Z,7Z,10Z,13Z,16Z,19Z)/18:1(11Z)) (SMP0079288); Cardiolipin Biosynthesis CL(18:1(9Z)/18:1(9Z)/22:6(4Z,7Z,10Z,13Z,16Z,19Z)/18:1(9Z)) (SMP0079289); Cardiolipin Biosynthesis CL(18:1(9Z)/18:1(9Z)/22:6(4Z,7Z,10Z,13Z,16Z,19Z)/18:2(9Z,12Z)) (SMP0079290); Cardiolipin Biosynthesis CL(18:1(9Z)/18:1(9Z)/22:6(4Z,7Z,10Z,13Z,16Z,19Z)/20:4(5Z,8Z,11Z,14Z)) (SMP0079291); Cardiolipin Biosynthesis CL(18:1(9Z)/18:1(9Z)/22:6(4Z,7Z,10Z,13Z,16Z,19Z)/22:5(4Z,7Z,10Z,13Z,16Z)) (SMP0079292); Cardiolipin Biosynthesis CL(18:1(9Z)/18:1(9Z)/22:6(4Z,7Z,10Z,13Z,16Z,19Z)/22:5(7Z,10Z,13Z,16Z,19Z)) (SMP0079293); Cardiolipin Biosynthesis CL(18:1(9Z)/18:1(9Z)/22:6(4Z,7Z,10Z,13Z,16Z,19Z)/22:6(4Z,7Z,10Z,13Z,16Z,19Z)) (SMP0079294); Cardiolipin Biosynthesis CL(18:1(9Z)/18:2(9Z,12Z)/18:1(9Z)/18:2(9Z,12Z)) (SMP0079295); Cardiolipin Biosynthesis CL(18:1(9Z)/18:2(9Z,12Z)/18:1(9Z)/20:4(5Z,8Z,11Z,14Z)) (SMP0079296); Cardiolipin Biosynthesis CL(18:1(9Z)/18:2(9Z,12Z)/18:1(9Z)/22:5(4Z,7Z,10Z,13Z,16Z)) (SMP0079297); Cardiolipin Biosynthesis CL(18:1(9Z)/18:2(9Z,12Z)/18:1(9Z)/22:5(7Z,10Z,13Z,16Z,19Z)) (SMP0079298); Cardiolipin Biosynthesis CL(18:1(9Z)/18:2(9Z,12Z)/18:1(9Z)/22:6(4Z,7Z,10Z,13Z,16Z,19Z)) (SMP0079299); Cardiolipin Biosynthesis CL(18:1(9Z)/18:2(9Z,12Z)/18:2(9Z,12Z)/16:0) (SMP0079300); Cardiolipin Biosynthesis CL(18:1(9Z)/18:2(9Z,12Z)/18:2(9Z,12Z)/16:1(9Z)) (SMP0079301); Cardiolipin Biosynthesis CL(18:1(9Z)/18:2(9Z,12Z)/18:2(9Z,12Z)/18:0) (SMP0079302); Cardiolipin Biosynthesis CL(18:1(9Z)/18:2(9Z,12Z)/18:2(9Z,12Z)/18:1(11Z)) (SMP0079303); Cardiolipin Biosynthesis CL(18:1(9Z)/18:2(9Z,12Z)/18:2(9Z,12Z)/18:1(9Z)) (SMP0079304); Cardiolipin Biosynthesis CL(18:1(9Z)/18:2(9Z,12Z)/18:2(9Z,12Z)/18:2(9Z,12Z)) (SMP0079305); Cardiolipin Biosynthesis CL(18:1(9Z)/18:2(9Z,12Z)/18:2(9Z,12Z)/20:4(5Z,8Z,11Z,14Z)) (SMP0079306); Cardiolipin Biosynthesis CL(18:1(9Z)/18:2(9Z,12Z)/18:2(9Z,12Z)/22:5(4Z,7Z,10Z,13Z,16Z)) (SMP0079307); Cardiolipin Biosynthesis CL(18:1(9Z)/18:2(9Z,12Z)/18:2(9Z,12Z)/22:5(7Z,10Z,13Z,16Z,19Z)) (SMP0079308); Cardiolipin Biosynthesis CL(18:1(9Z)/18:2(9Z,12Z)/18:2(9Z,12Z)/22:6(4Z,7Z,10Z,13Z,16Z,19Z)) (SMP0079309); Cardiolipin Biosynthesis CL(18:1(9Z)/18:2(9Z,12Z)/20:4(5Z,8Z,11Z,14Z)/18:1(11Z)) (SMP0079310); Cardiolipin Biosynthesis CL(18:1(9Z)/18:2(9Z,12Z)/20:4(5Z,8Z,11Z,14Z)/18:1(9Z)) (SMP0079311); Cardiolipin Biosynthesis CL(18:1(9Z)/18:2(9Z,12Z)/20:4(5Z,8Z,11Z,14Z)/18:2(9Z,12Z)) (SMP0079312); Cardiolipin Biosynthesis CL(18:1(9Z)/18:2(9Z,12Z)/20:4(5Z,8Z,11Z,14Z)/20:4(5Z,8Z,11Z,14Z)) (SMP0079313); Cardiolipin Biosynthesis CL(18:1(9Z)/18:2(9Z,12Z)/22:5(4Z,7Z,10Z,13Z,16Z)/18:1(11Z)) (SMP0079314); Cardiolipin Biosynthesis CL(18:1(9Z)/18:2(9Z,12Z)/22:5(4Z,7Z,10Z,13Z,16Z)/18:1(9Z)) (SMP0079315); Cardiolipin Biosynthesis CL(18:1(9Z)/18:2(9Z,12Z)/22:5(4Z,7Z,10Z,13Z,16Z)/18:2(9Z,12Z)) (SMP0079316); Cardiolipin Biosynthesis CL(18:1(9Z)/18:2(9Z,12Z)/22:5(4Z,7Z,10Z,13Z,16Z)/22:5(4Z,7Z,10Z,13Z,16Z)) (SMP0079317); Cardiolipin Biosynthesis CL(18:1(9Z)/18:2(9Z,12Z)/22:5(4Z,7Z,10Z,13Z,16Z)/22:5(7Z,10Z,13Z,16Z,19Z)) (SMP0079318); Cardiolipin Biosynthesis CL(18:1(9Z)/18:2(9Z,12Z)/22:5(7Z,10Z,13Z,16Z,19Z)/18:1(11Z)) (SMP0079319); Cardiolipin Biosynthesis CL(18:1(9Z)/18:2(9Z,12Z)/22:5(7Z,10Z,13Z,16Z,19Z)/18:1(9Z)) (SMP0079320); Cardiolipin Biosynthesis CL(18:1(9Z)/18:2(9Z,12Z)/22:5(7Z,10Z,13Z,16Z,19Z)/18:2(9Z,12Z)) (SMP0079321); Cardiolipin Biosynthesis CL(18:1(9Z)/18:2(9Z,12Z)/22:5(7Z,10Z,13Z,16Z,19Z)/22:5(4Z,7Z,10Z,13Z,16Z)) (SMP0079322); Cardiolipin Biosynthesis CL(18:1(9Z)/18:2(9Z,12Z)/22:5(7Z,10Z,13Z,16Z,19Z)/22:5(7Z,10Z,13Z,16Z,19Z)) (SMP0079323); Cardiolipin Biosynthesis CL(18:1(9Z)/18:2(9Z,12Z)/22:6(4Z,7Z,10Z,13Z,16Z,19Z)/18:1(11Z)) (SMP0079324); Cardiolipin Biosynthesis CL(18:1(9Z)/18:2(9Z,12Z)/22:6(4Z,7Z,10Z,13Z,16Z,19Z)/18:1(9Z)) (SMP0079325); Cardiolipin Biosynthesis CL(18:1(9Z)/18:2(9Z,12Z)/22:6(4Z,7Z,10Z,13Z,16Z,19Z)/18:2(9Z,12Z)) (SMP0079326); Cardiolipin Biosynthesis CL(18:1(9Z)/18:2(9Z,12Z)/22:6(4Z,7Z,10Z,13Z,16Z,19Z)/22:6(4Z,7Z,10Z,13Z,16Z,19Z)) (SMP0079327); Cardiolipin Biosynthesis CL(18:1(9Z)/20:4(5Z,8Z,11Z,14Z)/18:1(9Z)/20:4(5Z,8Z,11Z,14Z)) (SMP0079328); Cardiolipin Biosynthesis CL(18:1(9Z)/20:4(5Z,8Z,11Z,14Z)/18:1(9Z)/22:5(4Z,7Z,10Z,13Z,16Z)) (SMP0079329); Cardiolipin Biosynthesis CL(18:1(9Z)/20:4(5Z,8Z,11Z,14Z)/18:1(9Z)/22:5(7Z,10Z,13Z,16Z,19Z)) (SMP0079330); Cardiolipin Biosynthesis CL(18:1(9Z)/20:4(5Z,8Z,11Z,14Z)/18:1(9Z)/22:6(4Z,7Z,10Z,13Z,16Z,19Z)) (SMP0079331); Cardiolipin Biosynthesis CL(18:1(9Z)/20:4(5Z,8Z,11Z,14Z)/18:2(9Z,12Z)/18:1(11Z)) (SMP0079332); Cardiolipin Biosynthesis CL(18:1(9Z)/20:4(5Z,8Z,11Z,14Z)/18:2(9Z,12Z)/18:1(9Z)) (SMP0079333); Cardiolipin Biosynthesis CL(18:1(9Z)/20:4(5Z,8Z,11Z,14Z)/18:2(9Z,12Z)/18:2(9Z,12Z)) (SMP0079334); Cardiolipin Biosynthesis CL(18:1(9Z)/20:4(5Z,8Z,11Z,14Z)/18:2(9Z,12Z)/20:4(5Z,8Z,11Z,14Z)) (SMP0079335); Cardiolipin Biosynthesis CL(18:1(9Z)/20:4(5Z,8Z,11Z,14Z)/20:4(5Z,8Z,11Z,14Z)/16:0) (SMP0079336); Cardiolipin Biosynthesis CL(18:1(9Z)/20:4(5Z,8Z,11Z,14Z)/20:4(5Z,8Z,11Z,14Z)/16:1(9Z)) (SMP0079337); Cardiolipin Biosynthesis CL(18:1(9Z)/20:4(5Z,8Z,11Z,14Z)/20:4(5Z,8Z,11Z,14Z)/18:0) (SMP0079338); Cardiolipin Biosynthesis CL(18:1(9Z)/20:4(5Z,8Z,11Z,14Z)/20:4(5Z,8Z,11Z,14Z)/18:1(11Z)) (SMP0079339); Cardiolipin Biosynthesis CL(18:1(9Z)/20:4(5Z,8Z,11Z,14Z)/20:4(5Z,8Z,11Z,14Z)/18:1(9Z)) (SMP0079340); Cardiolipin Biosynthesis CL(18:1(9Z)/20:4(5Z,8Z,11Z,14Z)/20:4(5Z,8Z,11Z,14Z)/18:2(9Z,12Z)) (SMP0079341); Cardiolipin Biosynthesis CL(18:1(9Z)/20:4(5Z,8Z,11Z,14Z)/20:4(5Z,8Z,11Z,14Z)/20:4(5Z,8Z,11Z,14Z)) (SMP0079342); Cardiolipin Biosynthesis CL(18:1(9Z)/20:4(5Z,8Z,11Z,14Z)/20:4(5Z,8Z,11Z,14Z)/22:5(4Z,7Z,10Z,13Z,16Z)) (SMP0079343); Cardiolipin Biosynthesis CL(18:1(9Z)/20:4(5Z,8Z,11Z,14Z)/20:4(5Z,8Z,11Z,14Z)/22:5(7Z,10Z,13Z,16Z,19Z)) (SMP0079344); Cardiolipin Biosynthesis CL(18:1(9Z)/20:4(5Z,8Z,11Z,14Z)/20:4(5Z,8Z,11Z,14Z)/22:6(4Z,7Z,10Z,13Z,16Z,19Z)) (SMP0079345); Cardiolipin Biosynthesis CL(18:1(9Z)/20:4(5Z,8Z,11Z,14Z)/22:5(4Z,7Z,10Z,13Z,16Z)/18:1(11Z)) (SMP0079346); Cardiolipin Biosynthesis CL(18:1(9Z)/20:4(5Z,8Z,11Z,14Z)/22:5(4Z,7Z,10Z,13Z,16Z)/18:1(9Z)) (SMP0079347); Cardiolipin Biosynthesis CL(18:1(9Z)/20:4(5Z,8Z,11Z,14Z)/22:5(4Z,7Z,10Z,13Z,16Z)/20:4(5Z,8Z,11Z,14Z)) (SMP0079348); Cardiolipin Biosynthesis CL(18:1(9Z)/20:4(5Z,8Z,11Z,14Z)/22:5(4Z,7Z,10Z,13Z,16Z)/22:5(4Z,7Z,10Z,13Z,16Z)) (SMP0079349); Cardiolipin Biosynthesis CL(18:1(9Z)/20:4(5Z,8Z,11Z,14Z)/22:5(4Z,7Z,10Z,13Z,16Z)/22:5(7Z,10Z,13Z,16Z,19Z)) (SMP0079350); Cardiolipin Biosynthesis CL(18:1(9Z)/20:4(5Z,8Z,11Z,14Z)/22:5(7Z,10Z,13Z,16Z,19Z)/18:1(11Z)) (SMP0079351); Cardiolipin Biosynthesis CL(18:1(9Z)/20:4(5Z,8Z,11Z,14Z)/22:5(7Z,10Z,13Z,16Z,19Z)/18:1(9Z)) (SMP0079352); Cardiolipin Biosynthesis CL(18:1(9Z)/20:4(5Z,8Z,11Z,14Z)/22:5(7Z,10Z,13Z,16Z,19Z)/20:4(5Z,8Z,11Z,14Z)) (SMP0079353); Cardiolipin Biosynthesis CL(18:1(9Z)/20:4(5Z,8Z,11Z,14Z)/22:5(7Z,10Z,13Z,16Z,19Z)/22:5(4Z,7Z,10Z,13Z,16Z)) (SMP0079354); Cardiolipin Biosynthesis CL(18:1(9Z)/20:4(5Z,8Z,11Z,14Z)/22:5(7Z,10Z,13Z,16Z,19Z)/22:5(7Z,10Z,13Z,16Z,19Z)) (SMP0079355); Cardiolipin Biosynthesis CL(18:1(9Z)/20:4(5Z,8Z,11Z,14Z)/22:6(4Z,7Z,10Z,13Z,16Z,19Z)/18:1(11Z)) (SMP0079356); Cardiolipin Biosynthesis CL(18:1(9Z)/20:4(5Z,8Z,11Z,14Z)/22:6(4Z,7Z,10Z,13Z,16Z,19Z)/18:1(9Z)) (SMP0079357); Cardiolipin Biosynthesis CL(18:1(9Z)/20:4(5Z,8Z,11Z,14Z)/22:6(4Z,7Z,10Z,13Z,16Z,19Z)/20:4(5Z,8Z,11Z,14Z)) (SMP0079358); Cardiolipin Biosynthesis CL(18:1(9Z)/20:4(5Z,8Z,11Z,14Z)/22:6(4Z,7Z,10Z,13Z,16Z,19Z)/22:6(4Z,7Z,10Z,13Z,16Z,19Z)) (SMP0079359); Cardiolipin Biosynthesis CL(18:1(9Z)/22:5(4Z,7Z,10Z,13Z,16Z)/18:1(9Z)/22:5(4Z,7Z,10Z,13Z,16Z)) (SMP0079360); Cardiolipin Biosynthesis CL(18:1(9Z)/22:5(4Z,7Z,10Z,13Z,16Z)/18:1(9Z)/22:5(7Z,10Z,13Z,16Z,19Z)) (SMP0079361); Cardiolipin Biosynthesis CL(18:1(9Z)/22:5(4Z,7Z,10Z,13Z,16Z)/18:1(9Z)/22:6(4Z,7Z,10Z,13Z,16Z,19Z)) (SMP0079362); Cardiolipin Biosynthesis CL(18:1(9Z)/22:5(4Z,7Z,10Z,13Z,16Z)/18:2(9Z,12Z)/18:1(11Z)) (SMP0079363); Cardiolipin Biosynthesis CL(18:1(9Z)/22:5(4Z,7Z,10Z,13Z,16Z)/18:2(9Z,12Z)/18:1(9Z)) (SMP0079364); Cardiolipin Biosynthesis CL(18:1(9Z)/22:5(4Z,7Z,10Z,13Z,16Z)/18:2(9Z,12Z)/18:2(9Z,12Z)) (SMP0079365); Cardiolipin Biosynthesis CL(18:1(9Z)/22:5(4Z,7Z,10Z,13Z,16Z)/18:2(9Z,12Z)/22:5(4Z,7Z,10Z,13Z,16Z)) (SMP0079366); Cardiolipin Biosynthesis CL(18:1(9Z)/22:5(4Z,7Z,10Z,13Z,16Z)/18:2(9Z,12Z)/22:5(7Z,10Z,13Z,16Z,19Z)) (SMP0079367); Cardiolipin Biosynthesis CL(18:1(9Z)/22:5(4Z,7Z,10Z,13Z,16Z)/20:4(5Z,8Z,11Z,14Z)/18:1(11Z)) (SMP0079368); Cardiolipin Biosynthesis CL(18:1(9Z)/22:5(4Z,7Z,10Z,13Z,16Z)/20:4(5Z,8Z,11Z,14Z)/18:1(9Z)) (SMP0079369); Cardiolipin Biosynthesis CL(18:1(9Z)/22:5(4Z,7Z,10Z,13Z,16Z)/20:4(5Z,8Z,11Z,14Z)/20:4(5Z,8Z,11Z,14Z)) (SMP0079370); Cardiolipin Biosynthesis CL(18:1(9Z)/22:5(4Z,7Z,10Z,13Z,16Z)/20:4(5Z,8Z,11Z,14Z)/22:5(4Z,7Z,10Z,13Z,16Z)) (SMP0079371); Cardiolipin Biosynthesis CL(18:1(9Z)/22:5(4Z,7Z,10Z,13Z,16Z)/20:4(5Z,8Z,11Z,14Z)/22:5(7Z,10Z,13Z,16Z,19Z)) (SMP0079372); Cardiolipin Biosynthesis CL(18:1(9Z)/22:5(4Z,7Z,10Z,13Z,16Z)/22:5(4Z,7Z,10Z,13Z,16Z)/16:0) (SMP0079373); Cardiolipin Biosynthesis CL(18:1(9Z)/22:5(4Z,7Z,10Z,13Z,16Z)/22:5(4Z,7Z,10Z,13Z,16Z)/16:1(9Z)) (SMP0079374); Cardiolipin Biosynthesis CL(18:1(9Z)/22:5(4Z,7Z,10Z,13Z,16Z)/22:5(4Z,7Z,10Z,13Z,16Z)/18:0) (SMP0079375); Cardiolipin Biosynthesis CL(18:1(9Z)/22:5(4Z,7Z,10Z,13Z,16Z)/22:5(4Z,7Z,10Z,13Z,16Z)/18:1(11Z)) (SMP0079376); Cardiolipin Biosynthesis CL(18:1(9Z)/22:5(4Z,7Z,10Z,13Z,16Z)/22:5(4Z,7Z,10Z,13Z,16Z)/18:1(9Z)) (SMP0079377); Cardiolipin Biosynthesis CL(18:1(9Z)/22:5(4Z,7Z,10Z,13Z,16Z)/22:5(4Z,7Z,10Z,13Z,16Z)/18:2(9Z,12Z)) (SMP0079378); Cardiolipin Biosynthesis CL(18:1(9Z)/22:5(4Z,7Z,10Z,13Z,16Z)/22:5(4Z,7Z,10Z,13Z,16Z)/20:4(5Z,8Z,11Z,14Z)) (SMP0079379); Cardiolipin Biosynthesis CL(18:1(9Z)/22:5(4Z,7Z,10Z,13Z,16Z)/22:5(4Z,7Z,10Z,13Z,16Z)/22:5(4Z,7Z,10Z,13Z,16Z)) (SMP0079380); Cardiolipin Biosynthesis CL(18:1(9Z)/22:5(4Z,7Z,10Z,13Z,16Z)/22:5(4Z,7Z,10Z,13Z,16Z)/22:5(7Z,10Z,13Z,16Z,19Z)) (SMP0079381); Cardiolipin Biosynthesis CL(18:1(9Z)/22:5(4Z,7Z,10Z,13Z,16Z)/22:5(4Z,7Z,10Z,13Z,16Z)/22:6(4Z,7Z,10Z,13Z,16Z,19Z)) (SMP0079382); Cardiolipin Biosynthesis CL(18:1(9Z)/22:5(4Z,7Z,10Z,13Z,16Z)/22:5(7Z,10Z,13Z,16Z,19Z)/16:0) (SMP0079383); Cardiolipin Biosynthesis CL(18:1(9Z)/22:5(4Z,7Z,10Z,13Z,16Z)/22:5(7Z,10Z,13Z,16Z,19Z)/16:1(9Z)) (SMP0079384); Cardiolipin Biosynthesis CL(18:1(9Z)/22:5(4Z,7Z,10Z,13Z,16Z)/22:5(7Z,10Z,13Z,16Z,19Z)/18:0) (SMP0079385); Cardiolipin Biosynthesis CL(18:1(9Z)/22:5(4Z,7Z,10Z,13Z,16Z)/22:5(7Z,10Z,13Z,16Z,19Z)/18:1(11Z)) (SMP0079386); Cardiolipin Biosynthesis CL(18:1(9Z)/22:5(4Z,7Z,10Z,13Z,16Z)/22:5(7Z,10Z,13Z,16Z,19Z)/18:1(9Z)) (SMP0079387); Cardiolipin Biosynthesis CL(18:1(9Z)/22:5(4Z,7Z,10Z,13Z,16Z)/22:5(7Z,10Z,13Z,16Z,19Z)/18:2(9Z,12Z)) (SMP0079388); Cardiolipin Biosynthesis CL(18:1(9Z)/22:5(4Z,7Z,10Z,13Z,16Z)/22:5(7Z,10Z,13Z,16Z,19Z)/20:4(5Z,8Z,11Z,14Z)) (SMP0079389); Cardiolipin Biosynthesis CL(18:1(9Z)/22:5(4Z,7Z,10Z,13Z,16Z)/22:5(7Z,10Z,13Z,16Z,19Z)/22:5(4Z,7Z,10Z,13Z,16Z)) (SMP0079390); Cardiolipin Biosynthesis CL(18:1(9Z)/22:5(4Z,7Z,10Z,13Z,16Z)/22:5(7Z,10Z,13Z,16Z,19Z)/22:5(7Z,10Z,13Z,16Z,19Z)) (SMP0079391); Cardiolipin Biosynthesis CL(18:1(9Z)/22:5(4Z,7Z,10Z,13Z,16Z)/22:5(7Z,10Z,13Z,16Z,19Z)/22:6(4Z,7Z,10Z,13Z,16Z,19Z)) (SMP0079392); Cardiolipin Biosynthesis CL(18:1(9Z)/22:5(4Z,7Z,10Z,13Z,16Z)/22:6(4Z,7Z,10Z,13Z,16Z,19Z)/18:1(11Z)) (SMP0079393); Cardiolipin Biosynthesis CL(18:1(9Z)/22:5(4Z,7Z,10Z,13Z,16Z)/22:6(4Z,7Z,10Z,13Z,16Z,19Z)/18:1(9Z)) (SMP0079394); Cardiolipin Biosynthesis CL(18:1(9Z)/22:5(4Z,7Z,10Z,13Z,16Z)/22:6(4Z,7Z,10Z,13Z,16Z,19Z)/22:5(4Z,7Z,10Z,13Z,16Z)) (SMP0079395); Cardiolipin Biosynthesis CL(18:1(9Z)/22:5(4Z,7Z,10Z,13Z,16Z)/22:6(4Z,7Z,10Z,13Z,16Z,19Z)/22:5(7Z,10Z,13Z,16Z,19Z)) (SMP0079396); Cardiolipin Biosynthesis CL(18:1(9Z)/22:5(4Z,7Z,10Z,13Z,16Z)/22:6(4Z,7Z,10Z,13Z,16Z,19Z)/22:6(4Z,7Z,10Z,13Z,16Z,19Z)) (SMP0079397); Cardiolipin Biosynthesis CL(18:1(9Z)/22:5(7Z,10Z,13Z,16Z,19Z)/18:1(9Z)/22:5(7Z,10Z,13Z,16Z,19Z)) (SMP0079398); Cardiolipin Biosynthesis CL(18:1(9Z)/22:5(7Z,10Z,13Z,16Z,19Z)/18:1(9Z)/22:6(4Z,7Z,10Z,13Z,16Z,19Z)) (SMP0079399); Cardiolipin Biosynthesis CL(18:1(9Z)/22:5(7Z,10Z,13Z,16Z,19Z)/18:2(9Z,12Z)/18:1(11Z)) (SMP0079400); Cardiolipin Biosynthesis CL(18:1(9Z)/22:5(7Z,10Z,13Z,16Z,19Z)/18:2(9Z,12Z)/18:1(9Z)) (SMP0079401); Cardiolipin Biosynthesis CL(18:1(9Z)/22:5(7Z,10Z,13Z,16Z,19Z)/18:2(9Z,12Z)/18:2(9Z,12Z)) (SMP0079402); Cardiolipin Biosynthesis CL(18:1(9Z)/22:5(7Z,10Z,13Z,16Z,19Z)/18:2(9Z,12Z)/22:5(4Z,7Z,10Z,13Z,16Z)) (SMP0079403); Cardiolipin Biosynthesis CL(18:1(9Z)/22:5(7Z,10Z,13Z,16Z,19Z)/18:2(9Z,12Z)/22:5(7Z,10Z,13Z,16Z,19Z)) (SMP0079404); Cardiolipin Biosynthesis CL(18:1(9Z)/22:5(7Z,10Z,13Z,16Z,19Z)/20:4(5Z,8Z,11Z,14Z)/18:1(11Z)) (SMP0079405); Cardiolipin Biosynthesis CL(18:1(9Z)/22:5(7Z,10Z,13Z,16Z,19Z)/20:4(5Z,8Z,11Z,14Z)/18:1(9Z)) (SMP0079406); Cardiolipin Biosynthesis CL(18:1(9Z)/22:5(7Z,10Z,13Z,16Z,19Z)/20:4(5Z,8Z,11Z,14Z)/20:4(5Z,8Z,11Z,14Z)) (SMP0079407); Cardiolipin Biosynthesis CL(18:1(9Z)/22:5(7Z,10Z,13Z,16Z,19Z)/20:4(5Z,8Z,11Z,14Z)/22:5(4Z,7Z,10Z,13Z,16Z)) (SMP0079408); Cardiolipin Biosynthesis CL(18:1(9Z)/22:5(7Z,10Z,13Z,16Z,19Z)/20:4(5Z,8Z,11Z,14Z)/22:5(7Z,10Z,13Z,16Z,19Z)) (SMP0079409); Cardiolipin Biosynthesis CL(18:1(9Z)/22:5(7Z,10Z,13Z,16Z,19Z)/22:5(4Z,7Z,10Z,13Z,16Z)/16:0) (SMP0079410); Cardiolipin Biosynthesis CL(18:1(9Z)/22:5(7Z,10Z,13Z,16Z,19Z)/22:5(4Z,7Z,10Z,13Z,16Z)/16:1(9Z)) (SMP0079411); Cardiolipin Biosynthesis CL(18:1(9Z)/22:5(7Z,10Z,13Z,16Z,19Z)/22:5(4Z,7Z,10Z,13Z,16Z)/18:0) (SMP0079412); Cardiolipin Biosynthesis CL(18:1(9Z)/22:5(7Z,10Z,13Z,16Z,19Z)/22:5(4Z,7Z,10Z,13Z,16Z)/18:1(11Z)) (SMP0079413); Cardiolipin Biosynthesis CL(18:1(9Z)/22:5(7Z,10Z,13Z,16Z,19Z)/22:5(4Z,7Z,10Z,13Z,16Z)/18:1(9Z)) (SMP0079414); Cardiolipin Biosynthesis CL(18:1(9Z)/22:5(7Z,10Z,13Z,16Z,19Z)/22:5(4Z,7Z,10Z,13Z,16Z)/18:2(9Z,12Z)) (SMP0079415); Cardiolipin Biosynthesis CL(18:1(9Z)/22:5(7Z,10Z,13Z,16Z,19Z)/22:5(4Z,7Z,10Z,13Z,16Z)/20:4(5Z,8Z,11Z,14Z)) (SMP0079416); Cardiolipin Biosynthesis CL(18:1(9Z)/22:5(7Z,10Z,13Z,16Z,19Z)/22:5(4Z,7Z,10Z,13Z,16Z)/22:5(4Z,7Z,10Z,13Z,16Z)) (SMP0079417); Cardiolipin Biosynthesis CL(18:1(9Z)/22:5(7Z,10Z,13Z,16Z,19Z)/22:5(4Z,7Z,10Z,13Z,16Z)/22:5(7Z,10Z,13Z,16Z,19Z)) (SMP0079418); Cardiolipin Biosynthesis CL(18:1(9Z)/22:5(7Z,10Z,13Z,16Z,19Z)/22:5(4Z,7Z,10Z,13Z,16Z)/22:6(4Z,7Z,10Z,13Z,16Z,19Z)) (SMP0079419); Cardiolipin Biosynthesis CL(18:1(9Z)/22:5(7Z,10Z,13Z,16Z,19Z)/22:5(7Z,10Z,13Z,16Z,19Z)/16:0) (SMP0079420); Cardiolipin Biosynthesis CL(18:1(9Z)/22:5(7Z,10Z,13Z,16Z,19Z)/22:5(7Z,10Z,13Z,16Z,19Z)/16:1(9Z)) (SMP0079421); Cardiolipin Biosynthesis CL(18:1(9Z)/22:5(7Z,10Z,13Z,16Z,19Z)/22:5(7Z,10Z,13Z,16Z,19Z)/18:0) (SMP0079422); Cardiolipin Biosynthesis CL(18:1(9Z)/22:5(7Z,10Z,13Z,16Z,19Z)/22:5(7Z,10Z,13Z,16Z,19Z)/18:1(11Z)) (SMP0079423); Cardiolipin Biosynthesis CL(18:1(9Z)/22:5(7Z,10Z,13Z,16Z,19Z)/22:5(7Z,10Z,13Z,16Z,19Z)/18:1(9Z)) (SMP0079424); Cardiolipin Biosynthesis CL(18:1(9Z)/22:5(7Z,10Z,13Z,16Z,19Z)/22:5(7Z,10Z,13Z,16Z,19Z)/18:2(9Z,12Z)) (SMP0079425); Cardiolipin Biosynthesis CL(18:1(9Z)/22:5(7Z,10Z,13Z,16Z,19Z)/22:5(7Z,10Z,13Z,16Z,19Z)/20:4(5Z,8Z,11Z,14Z)) (SMP0079426); Cardiolipin Biosynthesis CL(18:1(9Z)/22:5(7Z,10Z,13Z,16Z,19Z)/22:5(7Z,10Z,13Z,16Z,19Z)/22:5(4Z,7Z,10Z,13Z,16Z)) (SMP0079427); Cardiolipin Biosynthesis CL(18:1(9Z)/22:5(7Z,10Z,13Z,16Z,19Z)/22:5(7Z,10Z,13Z,16Z,19Z)/22:5(7Z,10Z,13Z,16Z,19Z)) (SMP0079428); Cardiolipin Biosynthesis CL(18:1(9Z)/22:5(7Z,10Z,13Z,16Z,19Z)/22:5(7Z,10Z,13Z,16Z,19Z)/22:6(4Z,7Z,10Z,13Z,16Z,19Z)) (SMP0079429); Cardiolipin Biosynthesis CL(18:1(9Z)/22:5(7Z,10Z,13Z,16Z,19Z)/22:6(4Z,7Z,10Z,13Z,16Z,19Z)/18:1(11Z)) (SMP0079430); Cardiolipin Biosynthesis CL(18:1(9Z)/22:5(7Z,10Z,13Z,16Z,19Z)/22:6(4Z,7Z,10Z,13Z,16Z,19Z)/18:1(9Z)) (SMP0079431); Cardiolipin Biosynthesis CL(18:1(9Z)/22:5(7Z,10Z,13Z,16Z,19Z)/22:6(4Z,7Z,10Z,13Z,16Z,19Z)/22:5(4Z,7Z,10Z,13Z,16Z)) (SMP0079432); Cardiolipin Biosynthesis CL(18:1(9Z)/22:5(7Z,10Z,13Z,16Z,19Z)/22:6(4Z,7Z,10Z,13Z,16Z,19Z)/22:5(7Z,10Z,13Z,16Z,19Z)) (SMP0079433); Cardiolipin Biosynthesis CL(18:1(9Z)/22:5(7Z,10Z,13Z,16Z,19Z)/22:6(4Z,7Z,10Z,13Z,16Z,19Z)/22:6(4Z,7Z,10Z,13Z,16Z,19Z)) (SMP0079434); Cardiolipin Biosynthesis CL(18:1(9Z)/22:6(4Z,7Z,10Z,13Z,16Z,19Z)/18:1(9Z)/22:6(4Z,7Z,10Z,13Z,16Z,19Z)) (SMP0079435); Cardiolipin Biosynthesis CL(18:1(9Z)/22:6(4Z,7Z,10Z,13Z,16Z,19Z)/18:2(9Z,12Z)/18:1(11Z)) (SMP0079436); Cardiolipin Biosynthesis CL(18:1(9Z)/22:6(4Z,7Z,10Z,13Z,16Z,19Z)/18:2(9Z,12Z)/18:1(9Z)) (SMP0079437); Cardiolipin Biosynthesis CL(18:1(9Z)/22:6(4Z,7Z,10Z,13Z,16Z,19Z)/18:2(9Z,12Z)/18:2(9Z,12Z)) (SMP0079438); Cardiolipin Biosynthesis CL(18:1(9Z)/22:6(4Z,7Z,10Z,13Z,16Z,19Z)/18:2(9Z,12Z)/22:6(4Z,7Z,10Z,13Z,16Z,19Z)) (SMP0079439); Cardiolipin Biosynthesis CL(18:1(9Z)/22:6(4Z,7Z,10Z,13Z,16Z,19Z)/20:4(5Z,8Z,11Z,14Z)/18:1(11Z)) (SMP0079440); Cardiolipin Biosynthesis CL(18:1(9Z)/22:6(4Z,7Z,10Z,13Z,16Z,19Z)/20:4(5Z,8Z,11Z,14Z)/18:1(9Z)) (SMP0079441); Cardiolipin Biosynthesis CL(18:1(9Z)/22:6(4Z,7Z,10Z,13Z,16Z,19Z)/20:4(5Z,8Z,11Z,14Z)/20:4(5Z,8Z,11Z,14Z)) (SMP0079442); Cardiolipin Biosynthesis CL(18:1(9Z)/22:6(4Z,7Z,10Z,13Z,16Z,19Z)/20:4(5Z,8Z,11Z,14Z)/22:6(4Z,7Z,10Z,13Z,16Z,19Z)) (SMP0079443); Cardiolipin Biosynthesis CL(18:1(9Z)/22:6(4Z,7Z,10Z,13Z,16Z,19Z)/22:5(4Z,7Z,10Z,13Z,16Z)/18:1(11Z)) (SMP0079444); Cardiolipin Biosynthesis CL(18:1(9Z)/22:6(4Z,7Z,10Z,13Z,16Z,19Z)/22:5(4Z,7Z,10Z,13Z,16Z)/18:1(9Z)) (SMP0079445); Cardiolipin Biosynthesis CL(18:1(9Z)/22:6(4Z,7Z,10Z,13Z,16Z,19Z)/22:5(4Z,7Z,10Z,13Z,16Z)/22:5(4Z,7Z,10Z,13Z,16Z)) (SMP0079446); Cardiolipin Biosynthesis CL(18:1(9Z)/22:6(4Z,7Z,10Z,13Z,16Z,19Z)/22:5(4Z,7Z,10Z,13Z,16Z)/22:5(7Z,10Z,13Z,16Z,19Z)) (SMP0079447); Cardiolipin Biosynthesis CL(18:1(9Z)/22:6(4Z,7Z,10Z,13Z,16Z,19Z)/22:5(4Z,7Z,10Z,13Z,16Z)/22:6(4Z,7Z,10Z,13Z,16Z,19Z)) (SMP0079448); Cardiolipin Biosynthesis CL(18:1(9Z)/22:6(4Z,7Z,10Z,13Z,16Z,19Z)/22:5(7Z,10Z,13Z,16Z,19Z)/18:1(11Z)) (SMP0079449); Cardiolipin Biosynthesis CL(18:1(9Z)/22:6(4Z,7Z,10Z,13Z,16Z,19Z)/22:5(7Z,10Z,13Z,16Z,19Z)/18:1(9Z)) (SMP0079450); Cardiolipin Biosynthesis CL(18:1(9Z)/22:6(4Z,7Z,10Z,13Z,16Z,19Z)/22:5(7Z,10Z,13Z,16Z,19Z)/22:5(4Z,7Z,10Z,13Z,16Z)) (SMP0079451); Cardiolipin Biosynthesis CL(18:1(9Z)/22:6(4Z,7Z,10Z,13Z,16Z,19Z)/22:5(7Z,10Z,13Z,16Z,19Z)/22:5(7Z,10Z,13Z,16Z,19Z)) (SMP0079452); Cardiolipin Biosynthesis CL(18:1(9Z)/22:6(4Z,7Z,10Z,13Z,16Z,19Z)/22:5(7Z,10Z,13Z,16Z,19Z)/22:6(4Z,7Z,10Z,13Z,16Z,19Z)) (SMP0079453); Cardiolipin Biosynthesis CL(18:1(9Z)/22:6(4Z,7Z,10Z,13Z,16Z,19Z)/22:6(4Z,7Z,10Z,13Z,16Z,19Z)/16:0) (SMP0079454); Cardiolipin Biosynthesis CL(18:1(9Z)/22:6(4Z,7Z,10Z,13Z,16Z,19Z)/22:6(4Z,7Z,10Z,13Z,16Z,19Z)/16:1(9Z)) (SMP0079455); Cardiolipin Biosynthesis CL(18:1(9Z)/22:6(4Z,7Z,10Z,13Z,16Z,19Z)/22:6(4Z,7Z,10Z,13Z,16Z,19Z)/18:0) (SMP0079456); Cardiolipin Biosynthesis CL(18:1(9Z)/22:6(4Z,7Z,10Z,13Z,16Z,19Z)/22:6(4Z,7Z,10Z,13Z,16Z,19Z)/18:1(11Z)) (SMP0079457); Cardiolipin Biosynthesis CL(18:1(9Z)/22:6(4Z,7Z,10Z,13Z,16Z,19Z)/22:6(4Z,7Z,10Z,13Z,16Z,19Z)/18:1(9Z)) (SMP0079458); Cardiolipin Biosynthesis CL(18:1(9Z)/22:6(4Z,7Z,10Z,13Z,16Z,19Z)/22:6(4Z,7Z,10Z,13Z,16Z,19Z)/18:2(9Z,12Z)) (SMP0079459); Cardiolipin Biosynthesis CL(18:1(9Z)/22:6(4Z,7Z,10Z,13Z,16Z,19Z)/22:6(4Z,7Z,10Z,13Z,16Z,19Z)/20:4(5Z,8Z,11Z,14Z)) (SMP0079460); Cardiolipin Biosynthesis CL(18:1(9Z)/22:6(4Z,7Z,10Z,13Z,16Z,19Z)/22:6(4Z,7Z,10Z,13Z,16Z,19Z)/22:5(4Z,7Z,10Z,13Z,16Z)) (SMP0079461); Cardiolipin Biosynthesis CL(18:1(9Z)/22:6(4Z,7Z,10Z,13Z,16Z,19Z)/22:6(4Z,7Z,10Z,13Z,16Z,19Z)/22:5(7Z,10Z,13Z,16Z,19Z)) (SMP0079462); Cardiolipin Biosynthesis CL(18:1(9Z)/22:6(4Z,7Z,10Z,13Z,16Z,19Z)/22:6(4Z,7Z,10Z,13Z,16Z,19Z)/22:6(4Z,7Z,10Z,13Z,16Z,19Z)) (SMP0079463); Cardiolipin Biosynthesis CL(18:2(9Z,12Z)/16:0/18:2(9Z,12Z)/16:0) (SMP0079464); Cardiolipin Biosynthesis CL(18:2(9Z,12Z)/16:0/18:2(9Z,12Z)/16:1(9Z)) (SMP0079465); Cardiolipin Biosynthesis CL(18:2(9Z,12Z)/16:0/18:2(9Z,12Z)/18:0) (SMP0079466); Cardiolipin Biosynthesis CL(18:2(9Z,12Z)/16:0/18:2(9Z,12Z)/18:1(11Z)) (SMP0079467); Cardiolipin Biosynthesis CL(18:2(9Z,12Z)/16:0/18:2(9Z,12Z)/18:1(9Z)) (SMP0079468); Cardiolipin Biosynthesis CL(18:2(9Z,12Z)/16:0/18:2(9Z,12Z)/18:2(9Z,12Z)) (SMP0079469); Cardiolipin Biosynthesis CL(18:2(9Z,12Z)/16:0/18:2(9Z,12Z)/20:4(5Z,8Z,11Z,14Z)) (SMP0079470); Cardiolipin Biosynthesis CL(18:2(9Z,12Z)/16:0/18:2(9Z,12Z)/22:5(4Z,7Z,10Z,13Z,16Z)) (SMP0079471)

Protein: Dihydroxyacetone phosphate acyltransferase (gene GNPAT, UniProt A4IF87, BMDBP00212) (part 10 of 47)